Pathway: glycogen biosynthesis
Organism: Rubrobacter xylanophilus (strain DSM 9941 / JCM 11954 / NBRC 16129 / PRD-1)

Class: Glycan biosynthesis

Member: 1,4-alpha-glucan branching enzyme GlgB, gene glgB (Rxyl_0316), UniProt Q1AZ86, EC 2.4.1.18
  Transfers a segment of a (1->4)-alpha-D-glucan chain to a primary hydroxy group in a similar glucan chain.
  Function: Catalyzes the formation of the alpha-1,6-glucosidic linkages in glycogen by scission of a 1,4-alpha-linked oligosaccharide from growing alpha-1,4-glucan chains and the subsequent attachment of the oligosaccharide to the alpha-1,6 position.
  Evidence for the pathway: by sequence model
